Reaction: Phosphatidylethanolamine (18:1(11Z)/18:3(5Z,9Z,12Z)) (MNXM145917) [side 1] + H(+) (MNXM1) [side 2] + ADP (MNXM40333) [side 2] + phosphate (MNXM9) [side 2] = Phosphatidylethanolamine (18:1(11Z)/18:3(5Z,9Z,12Z)) (MNXM145917) [side 2] + ATP (MNXM3) [side 2] + H2O (WATER) [side 2]
Mass and charge balanced. Transport between compartments.
Compounds:
- Phosphatidylethanolamine (18:1(11Z)/18:3(5Z,9Z,12Z)) (MNXM145917; biggM:pe18111Z1835Z9Z12Z)
- H(+) (MNXM1; mnx:PROTON), H, charge 1, SMILES [H+]
- ADP (MNXM40333; chebi:456216), C10H12N5O10P2, charge -3, SMILES NC1=NC=NC2=C1N=CN2[C@@H]1O[C@H](COP(=O)([O-])OP(=O)([O-])[O-])[C@@H](O)[C@H]1O
- phosphate (MNXM9; chebi:43474), HO4P, charge -2, SMILES [H]OP(=O)([O-])[O-]
- ATP (MNXM3; chebi:30616), C10H12N5O13P3, charge -4, SMILES NC1=NC=NC2=C1N=CN2[C@@H]1O[C@H](COP(=O)([O-])OP(=O)([O-])OP(=O)([O-])[O-])[C@@H](O)[C@H]1O
- H2O (WATER; mnx:WATER), H2O, charge 0, SMILES [H]O[H]

The same reaction in each source database:
- BiGG: ADP C10H12N5O10P2 [cytosol] + H+ [cytosol] + Phosphate [cytosol] + Phosphatidylethanolamine (18:1(11Z)/18:3(5Z,9Z,12Z)) [extracellular] = ATP C10H12N5O13P3 [cytosol] + H2O H2O [cytosol] + Phosphatidylethanolamine (18:1(11Z)/18:3(5Z,9Z,12Z)) [cytosol]
- ModelSEED: H2O [inside] + ATP [inside] + phosphatidylethanolamine (18:1(11Z)/18:3(5Z,9Z,12Z)) [inside] = ADP [inside] + Phosphate [inside] + H+ [inside] + phosphatidylethanolamine (18:1(11Z)/18:3(5Z,9Z,12Z)) [outside]

Names: Aminophospholipid translocase (pe18111Z1835Z9Z12Z), extracellular; Aminophospholipid translocase (pe18111Z1835Z9Z12Z); R_PE18111Z1835Z9Z12Zt

Source identifiers: BiGG PE18111Z1835Z9Z12Zt, ModelSEED rxn34435
MetaNetX MNXR102453
